anthranilate degradation II (aerobic)

Source: MetaCyc pathway diagram

Processes:
1. ATP + anthranilate + coenzyme A <=> diphosphate + AMP + anthraniloyl-CoA
   catalysed by: benzoate-CoA ligase; benzoate-CoA ligase (anaerobic); aerobic 2-aminobenzoate-CoA ligase type 2; anthranilate-CoA ligase; RauF; PqsA; anaerobic aminobenzoate-CoA ligase; aerobic 2-aminobenzoate-CoA ligase type I
2. O2 + 2 NAD(P)H + 2 H+ + anthraniloyl-CoA => 2 NAD(P)+ + H2O + 2-amino-5-oxocyclohex-1-enecarboxyl-CoA
   catalysed by: AbmA

Identifier: PWY-6077
